# Dibenzylsuccinate
KEGG compound C07332

## Properties
Formula: C18H18O4
Exact mass: 298.1205
Mol weight: 298.3331

## Cross-references
CAS: 103-43-5
PubChem: 9540
ChEBI: 3058
NIKKAJI: J5.017B
